Organism: Vibrio campbellii (strain ATCC BAA-1116)

Member: Elongation factor P, gene efp (VIBHAR_00137), UniProt A7MZ47
  Location: Cytoplasm
  Function: Involved in peptide bond synthesis. Alleviates ribosome stalling that occurs when 3 or more consecutive Pro residues or the sequence PPG is present in a protein, possibly by augmenting the peptidyl transferase activity of the ribosome. Modification of Lys-34 is required for alleviation.
  Function: Unlike in E.coli, EF-P and EfpL can fully replace each other in vivo in this bacterium.
  Evidence for the pathway: by sequence model
Member: Elongation factor protein EfpL, gene efpL (VIBHAR_02751), UniProt A7MS04
  Location: Cytoplasm
  Function: Involved in peptide bond synthesis. Alleviates ribosome stalling at proline-containing sequences. Rescues translation arrest (ribosome pausing) more efficiently at the sequence Pro-Pro-Asn than the E.coli protein. Unlike in E.coli, EF-P and EfpL can fully replace each other in vivo in this bacterium.
  Evidence for the pathway: by sequence model

Pathway: polypeptide chain elongation (protein biosynthesis) in Vibrio campbellii (strain ATCC BAA-1116).
